MNXR131460: reaction in the MetaNetX namespace

Reaction: S-adenosyl-L-homocysteine + laudanine(1+) = (S)-S-adenosyl-L-methionine + (R)-Protosinomenine
Not balanced or not checked.
Compounds:
- S-adenosyl-L-homocysteine (MNXM1102167; chebi:57856), C14H20N6O5S, charge 0, SMILES NC1=NC=NC2=C1N=CN2[C@@H]1O[C@H](CSCC[C@H]([NH3+])C(=O)[O-])[C@@H](O)[C@H]1O
- laudanine(1+) (MNXM728988; chebi:76102), C20H26NO4, charge 1, SMILES COC1=CC2=C(C=C1OC)C(CC1=CC(O)=C(OC)C=C1)[NH+](C)CC2
- (S)-S-adenosyl-L-methionine (MNXM1363766; chebi:142094), C15H23N6O5S, charge 1, SMILES C[S@@+](CC[C@H]([NH3+])C(=O)[O-])C[C@H]1O[C@@H](N2C=NC3=C2N=CN=C3N)[C@H](O)[C@@H]1O
- (R)-Protosinomenine (MNXM165347; sabiorkM:27933)
EC numbers: 2.1.1

The same reaction in each source database:
- SABIO-RK 12712: S-Adenosyl-L-methionine + (R)-Protosinomenine = S-Adenosyl-L-homocysteine + Laudanine
